Relations of Homo sapiens APOOP5 in Comparative Toxicogenomics Database, through Pathway Commons

APOOP5 is affected by benzo[a]pyrene [PMID 27901495]; valproic acid [PMID 29154799].